Relations of Homo sapiens EIF5AL1 in Comparative Toxicogenomics Database, through Pathway Commons

EIF5AL1 is affected by 2-amino-14,16-dimethyloctadecan-3-ol [PMID 32044396]; benzo[a]pyrene [PMID 27901495]; bisphenol A [PMID 29275510]; diethylstilbestrol [PMID 36621641]; dioxygen [PMID 26516004]; doxorubicin [PMID 29803840]; perfluorooctanoic acid [PMID 36326898]; sodium arsenite [PMID 34032870]; valproic acid [PMID 29154799].